Relationship between cuproptosis and autophagy
Cuproptosis and cuproptosis-related cell death and genes: mechanistic links to spermatogenic cell death. Junjun Li, et al. Cell Death Discov. 2025;11(NA). PMC12152130, F4

p53 and ATP7B are the critical link between cuproptosis and autophagy. P53 not only promotes cuproptosis by regulating FDXR gene expression but also promotes autophagy by activating the AMPK/mTOR signaling pathway. Suppression of ATP7B disrupts Cu+ efflux, resulting in progressive copper accumulation that induces cuproptosis and autophagy

Automatic matches of the figure's words to Homo sapiens gene names (unchecked): SLC31A1, ATP7B, FES, FDXR, FDX1, DLAT, MTOR, ULK1
